Losoxantrone hydrochloride (USAN)
KEGG drug D04783

## Properties
  Formula: (C22H27N5O4)2. 4HCl. H2O
  Exact mass: 1012.3299
  Mol weight: 1014.81

## Efficacy
  Antineoplastic, Topoisomerase II inhibitor

## Targets
  TOP2

## Class
  Antineoplastic
  DG01727  Anthraquinone antineoplastic

## Classification
  Drug groups > Antineoplastic > DG01727  Anthraquinone antineoplastic
  Target-based classification of drugs > Enzymes > Isomerases (EC5) > DNA topoisomerase > TOP2

## Comment
  anthraquinone derivative - anthrapyrazole

## Cross-references
  CAS: 132937-89-4
  PubChem: 47206593
  LigandBox: D04783
